Di-N-acetylchitobiase (gene CTBS, UniProt Q01459, HMDBP07355, locus 1p22)

Organism: Homo sapiens
Type: enzyme
EC: 3.2.1.-
Location: Lysosome
General function: Involved in chitinase activity
Specific function: Involved in the degradation of asparagine-linked glycoproteins. Hydrolyze of N-acetyl-beta-D-glucosamine (1-4)N- acetylglucosamine chitobiose core from the reducing end of the bond, it requires prior cleavage by glycosylasparaginase
Domains: Glyco_hydro_18 (PF00704)

Associated metabolites:
D-Glucosaminide; Glucosamine

Gene Ontology:
Function: cation binding; chitinase activity; hydrolase activity, hydrolyzing o-glycosyl compounds; hydrolase activity, acting on glycosyl bonds; ion binding; binding; catalytic activity; hydrolase activity
Process: chitin catabolic process; primary metabolic process; carbohydrate metabolic process; metabolic process; polysaccharide metabolic process; polysaccharide catabolic process; aminoglycan catabolic process

References:
PMID 19159218, PMID 1527079, PMID 10336991